Organism: Arabidopsis thaliana
Source: AGRIS AtRegNet

Targets (1):
- BLH3 (AT1G75410), BEL1-like homeodomain 3: direct, Taylor-Teeples et al. 2014, PMID 25533953

Regulon: AT1G05380 regulon
Regulator gene: Acyl-CoA N-acyltransferase with RING/FYVE/PHD-type zinc finger protein
